# tRNAThr (cytosine32-N3)-methyltransferase
KEGG ortholog K17053
Symbol: ABP140
EC: 2.1.1.268

[Functional classification]
  KEGG Orthology (KO) > Brite Hierarchies > Protein families: genetic information processing > Transfer RNA biogenesis
  Enzymes > 2. Transferases > 2.1  Transferring one-carbon groups > 2.1.1  Methyltransferases > 2.1.1.268  tRNAThr (cytosine32-N3)-methyltransferase
  Transfer RNA biogenesis > Eukaryotic type > tRNA modification factors > Methyltransferases

[Genes in model organisms]
  Saccharomyces cerevisiae (budding yeast): ABP140
  Schizosaccharomyces pombe (fission yeast): trm140

[Cross-references]
  COG: COG0500

[References]
  Noma A et al. Actin-binding protein ABP140 is a methyltransferase for 3-methylcytidine at position 32 of tRNAs in Saccharomyces cerevisiae. RNA 17:1111-9 (2011) PMID:21518805
